Regulation of dopaminergic neuron differentiation enabled by syn3 Drer
Organism: Danio rerio
Type: Gene Ontology causal activity model
Gene products: syn3

Activities:
1. activity of syn3 [mutant phenotype: PMID 36497160]
   is causally upstream of or within regulation of dopaminergic neuron differentiation [mutant phenotype: PMID 36497160]